Pathway figure: Prosurvival signaling pathways and their downstream targets
Paper: Simultaneous activation of multiple signal transduction pathways confers poor prognosis in acute myelogenous leukemia. Steven M. Kornblau, et al. Blood. 2006 Oct 1;108(7):2358-2365. PMC1895551, F1
Possible Homo sapiens genes, matched automatically to the figure's text: GRB2, PBC2, BAD, CASP3

Caption: Prosurvival signaling pathways and their downstream targets. This is a schematic illustration of the principal pathways that are discussed in this paper. Growth factors induce, or membrane-associated molecules dimerize, spontaneously to activate mitogen-activated protein kinases (Raf/MEK/ERK) and PI3K/AKT signaling pathways. Transmembrane G protein–coupled receptors can activate PKC, which modulates the activity of Raf and MAPK pathway; both ERK1/2 and PKCα can serve as Bcl-2 kinases at serine 70. AKT and ERK induce phosphorylation of Bim (AKT, at serine 87 and ERK, at serines 55, 65, and 100), which attenuates the proapoptotic function of Bim, thereby promoting cell survival. Phosphorylation of Bad by MAPK (serine 112) or AKT (serine 136) inhibits apoptosis due to loss of the ability of Bad to heterodimerize with the survival proteins Bcl-2 and Bcl-XL. Hence, prosurvival phosphorylation of Bcl-2 family proteins modulates their antiapoptotic or proapoptotic activity at the mitochondrial membrane. This is complemented by AKT- or MAPK-driven gene transcription, which includes cyclins D and E (MAPK), cyclin-dependent kinase inhibitor p21, c-myc (AKT), which cause an increase in cell proliferation; and antiapoptotic proteins of the Bcl-2 (Mcl-1) and IAP (XIAP, survivin) families that regulate apoptosis at the level (Mcl-1) or downstream of mitochondria (IAPs). It is apparent that simultaneous activation of multiple signaling pathways might synergistically enhance prosurvival and proliferative potential of leukemic cells and the redundant downstream pathways negatively affect an ability of a particular signal transduction inhibitor to eliminate leukemia.
